MNXR155131: Transport of 6-Oxo-Prostaglandin F1Alpha, Intracellular

Reaction: 6-oxoprostaglandin F1alpha (MNXM1103704) [side 1] = 6-oxoprostaglandin F1alpha (MNXM1103704) [side 2]
Mass and charge balanced. Transport between compartments.
Compounds:
- 6-oxoprostaglandin F1alpha (MNXM1103704; chebi:28158), C20H34O6, charge 0, SMILES CCCCC[C@H](O)/C=C/[C@@H]1[C@@H](CC(=O)CCCCC(=O)O)[C@@H](O)C[C@H]1O

The same reaction in each source database:
- BiGG CE0955tr (Transport of 6-Oxo-Prostaglandin F1Alpha, Intracellular): 6-oxo-prostaglandin F1alpha [cytosol] = 6-oxo-prostaglandin F1alpha [endoplasmic reticulum]
- BiGG EX_CE0955_e (6-Oxo-Prostaglandin F1Alpha): 6-oxo-prostaglandin F1alpha [model boundary] = 6-oxo-prostaglandin F1alpha [extracellular]
- VMH CE0955tr: 6-oxo-prostaglandin F1alpha [endoplasmic reticulum] => 6-oxo-prostaglandin F1alpha [cytosol]
